NFE2L1 (Homo sapiens): relations recorded in Comparative Toxicogenomics Database
Gene-to-gene relations here were derived automatically, often by joining two papers through a shared chemical. They need not mean that one gene acts on the other.

NFE2L1 catalyses a step that precedes the step catalysed by IL1B [PMID 33838154].
NFE2L1 changes the state of ATP5PF [PMID 15949477, 33838154]; BCL2 [PMID 17136320, 33838154]; BID [PMID 19464277, 23660334, 33838154]; CASP3 [PMID 19464277, 23660334, 26884717, 32188015, 33838154]; IL2 [PMID 22429591, 33838154]; MMP2 [PMID 11929863, 17561096, 33838154]; PARP1 [PMID 24100277, 32188015, 33838154]; PRNP [PMID 19697239, 33838154]; PTK2 [PMID 16124896, 17888894, 19464277, 22440610, 22710416, 23660334 and 2 more]; TP53 [PMID 17136320, 22886373, 33838154].
NFE2L1 controls consumption of ethanol [PMID 33838154].
NFE2L1 controls expression of GCLC [PMID 20805060]; GCLM [PMID 20805060]; NFE2L2 [PMID 32188015]; NQO1 [PMID 20805060, 32188015]; PSMA2 [PMID 27345029]; PSMB6 [PMID 27345029]; PSMC4 [PMID 27345029]; XPC [PMID 32188015].
NFE2L1 controls production of reactive oxygen species [PMID 33838154].
NFE2L1 has its expression controlled by INS [PMID 28628672]; KEAP1 [PMID 22476201]; NFE2L2 [PMID 22476201]; PPARGC1A [PMID 26781513].
NFE2L1 has its state changed by CYP2A6 [PMID 23825647].
NFE2L1 is affected by 17beta-estradiol [PMID 25130429, 28960787]; 2-tert-butylhydroquinone [PMID 33838154]; 3-isobutyl-1-methyl-7H-xanthine [PMID 28628672]; 4-hydroxynon-2-enal [PMID 12419474]; 5-aza-2'-deoxycytidine [PMID 17630775]; Arsenic [PMID 21235219, 32188015]; Arsenic Trioxide [PMID 16487037]; Glucose [PMID 33838154]; L-ascorbic acid [PMID 25130429]; Lactic Acid [PMID 30851411]; N-benzyloxycarbonyl-L-leucyl-L-leucyl-L-leucinal [PMID 33838154]; Nicotine [PMID 23825647]; Resveratrol [PMID 25130429, 28960787]; Vincristine [PMID 23649840]; Vitamin E [PMID 19244175]; acrolein [PMID 20938484]; antimycin A [PMID 33512557]; aristolochic acid A [PMID 33212167]; arsenite(3-) [PMID 22476201, 35124418]; benzo[a]pyrene [PMID 27901495]; bisphenol A [PMID 23360430, 25181051, 28628672, 29275510]; brefeldin A [PMID 20805060]; carbamazepine [PMID 25979313]; cisplatin [PMID 21858171]; cocaine [PMID 18000554].
NFE2L1 is affected by curcumin [PMID 23710286]; cyclosporin A [PMID 20106945, 27989131]; deguelin [PMID 33512557]; dexamethasone [PMID 28628672]; disodium selenite [PMID 24383545]; dorsomorphin [PMID 33838154]; doxorubicin [PMID 26781513, 29803840]; epoxomicin [PMID 27345029]; geraniol [PMID 27683099]; hydrogen peroxide [PMID 12419474]; hydroxytyrosol [PMID 20938484]; indometacin [PMID 28628672]; metformin [PMID 33838154]; paracetamol [PMID 29067470]; patulin [PMID 35367319]; piroxicam [PMID 21858171]; raloxifene hydrochloride [PMID 16497877]; rotenone [PMID 27345029]; sodium arsenite [PMID 20805060, 28595984]; sulindac [PMID 11906190, 24136188]; tunicamycin [PMID 20805060]; urethane [PMID 28818685]; valproic acid [PMID 17963808, 25979313].
NFE2L1 is in a complex with NQO1; PSMA3; PSMB6.